Organism: Pseudomonas syringae pv. tomato (strain ATCC BAA-871 / DC3000)

Sub-pathway: 2-hydroxy-3-oxobutyl phosphate from D-ribulose 5-phosphate
Step 1 of 1: 3,4-dihydroxy-2-butanone 4-phosphate synthase, gene ribB (PSPTO_2668), UniProt Q882G0, EC 4.1.99.12
  D-ribulose 5-phosphate = (2S)-2-hydroxy-3-oxobutyl phosphate + formate + H(+) [RHEA:18457]
  Cofactors: Mg(2+), Mn(2+)
  Function: Catalyzes the conversion of D-ribulose 5-phosphate to formate and 3,4-dihydroxy-2-butanone 4-phosphate.

Sub-pathway: 5-amino-6-(D-ribitylamino)uracil from GTP
Step 1 of 4: GTP cyclohydrolase-2, gene ribA (PSPTO_0696), UniProt Q889Q3, EC 3.5.4.25
  GTP + 4 H2O = 2,5-diamino-6-hydroxy-4-(5-phosphoribosylamino)-pyrimidine + formate + 2 phosphate + 3 H(+) [RHEA:23704]
  Cofactors: Zn(2+)
  Evidence for the pathway: by sequence model

Sub-pathway: riboflavin from 2-hydroxy-3-oxobutyl phosphate and 5-amino-6-(D-ribitylamino)uracil
Step 1 of 2: 6,7-dimethyl-8-ribityllumazine synthase 1, gene ribH1 (PSPTO_0693), UniProt Q889Q6, EC 2.5.1.78
  (2S)-2-hydroxy-3-oxobutyl phosphate + 5-amino-6-(D-ribitylamino)uracil = 6,7-dimethyl-8-(1-D-ribityl)lumazine + phosphate + 2 H2O + H(+) [RHEA:26152]
  Function: Catalyzes the formation of 6,7-dimethyl-8-ribityllumazine by condensation of 5-amino-6-(D-ribitylamino)uracil with 3,4-dihydroxy-2-butanone 4-phosphate. This is the penultimate step in the biosynthesis of riboflavin.
  Evidence for the pathway: by sequence model
Step 1 of 2: 6,7-dimethyl-8-ribityllumazine synthase 2, gene ribH2 (PSPTO_1839), UniProt Q885J3, EC 2.5.1.78
  (2S)-2-hydroxy-3-oxobutyl phosphate + 5-amino-6-(D-ribitylamino)uracil = 6,7-dimethyl-8-(1-D-ribityl)lumazine + phosphate + 2 H2O + H(+) [RHEA:26152]
  Evidence for the pathway: by sequence model

Pathway: riboflavin biosynthesis (cofactor biosynthesis) in Pseudomonas syringae pv. tomato (strain ATCC BAA-871 / DC3000).
